Reduction, Angiogenesis
Key event 28, AOP-Wiki

Level of organisation: Molecular
Cell type: stromal cell
Component: process angiogenesis (GO:0001525), action decreased
Upstream events: Inhibition, VegfR2; reduced production, VEGF
Downstream events: Impairment, Endothelial network; Increase, Hemopericardium

Part of:
- Disruption of VEGFR Signaling Leading to Developmental Defects (AOP 43, as key event)
- Peroxisome proliferator-activated receptor alpha activation leading to early life stage mortality via reduced vascular endothelial growth factor (AOP 614, as key event)

How it works:
Developmental angiogenesis most closely ties into the Gene Ontology term ‘Blood Vessel Morphogenesis’ (GO:0048514), defined as “The process in which the anatomical structures of blood vessels are generated and organized. The blood vessel is the vasculature carrying blood”. The molecular control of endothelial cell behaviors during blood vessel morphogenesis requires coordinated cell migration, proliferation, polarity, differentiation and cell-cell communication [Herbert and Stanier, 2011; Blanco and Gerhardt, 2013]. Among the genes linked to this process [Drake et al. 2007] are 660 genes presently curated in The Mouse Gene Ontology Browser (http://www.informatics.jax.org/vocab/gene_ontology/, last accessed November 30, 2021). Three subordinate annotations account for 593 (89.8%) of those genes: (i) vasculogenesis (96 genes, GO:0001570, defined as “The differentiation of endothelial cells from progenitor cells during blood vessel development, and the de novo formation of blood vessels and tubes”; (ii) angiogenesis (545 genes, GO:0001525, defined as “Blood vessel formation when new vessels emerge from the proliferation of pre-existing blood vessels”; and (iii) negative regulation of blood vessel morphogenesis (110 genes, GO:0016525, defined as “Any process that stops, prevents, or reduces the frequency, rate or extent of angiogenesis”. Vegfr2 alone mapped to both vasculogenesis and angiogenesis, consistent with its critical pro-angiogenic role. Vegfr1 alone mapped to negative regulation of blood vessel morphogenesis consistent with its role as an endogenous angiogenesis inhibitor.
The angiogenic state of a cell can be explained as a balance between pro- and anti-angiogenic signals. During vasculogenesis, endothelial progenitor cells (angioblasts) in the prevascular mesoderm undergo a mesenchymal-to-epithelial transition to assemble into nascent endothelial tubes. This is dependent on VEGF signaling as demonstrated by the lack of nascent tubules when the prevascular mesoderm from the early mouse embryo is treated with sFlt1 or VEGF antibodies [Argraves et al. 2002] and in vegfaa(-/-) zebrafish embryos lacking de novo assembly of angioblasts into major blood vessels (dorsal aorta, cardinal vein) [Jin et al. 2019]. The acquisition of arterial or venous fate during angioblast assembly occurs during vasculogenesis [Herbert and Stanier, 2011]. While VEGFA-signaling promotes arterial fate [Jin et al. 2019], it is not required by endothelial cells to maintain their organization as an endothelium and acquire arterial or venous fates [Argraves et al. 2002]. VEGFR1 plays a role in endothelial organization and prevents overgrowth but is not required for endothelial differentiation [Fong et al. 1995; Roberts et al. 2004]. The dynamics of endothelial sprouting from existing vasculature (angiogenesis) takes over from here. VEGF signaling induces filopodial extensions to sprout from extant endothelial cells at the site, forming an endothelial tip cell (EC-tip) as the critical VEGFR2-responsive event [Belair et al. 2016a and 2016b]. Together with lateral inhibition by Dll4-Notch signaling, the VEGF-Notch-Dll4 signaling system determines where the endothelium will sprout an EC-tip cell or stay behind as a proliferating EC-stalk cells [Williams et al. 2006; Oladipupo et al. 2011; Venkatraman et al. 2016]. Angiogenic sprouts migrate along VEGF corridors established by local signals and extracellular matrix interactions, lumenize to endothelial tubules, and form connections with other tubules [Herbert and Stanier, 2011]. This requires local suppression of cell motility, pruning of any overgrowth by apoptosis, and the formation of new cell-cell junctions [Eilkin and Adams, 2010]. VEGF primes the endothelium to respond to factors that promote EC-tip cells, tubulogenesis, cytoskeletal remodeling, basement membrane deposition, activation of focal adhesion, and pericyte recruitment and proliferation [Bowers et al. 2020]. VEGF priming requires VEGFR2, and the effect of VEGFR2 is selective to the priming response. Although the genetic signals and responses for vasculogenesis (de novo assembly of angioblasts) and angiogenesis (endothelial growth and sprouting) differ, MIE:305 is common to both processes embedded in KE:28.

How it is measured or detected:
Methods to quantify angiogenesis are essential to management of neovascularization for disease progression, drug discovery, and assessing environmental chemicals. Diverse assays used to detect or measure the biological states represented in KE:28 broadly stated include: (i) in vitro measures from endothelial cell culture, pluripotent stem cells, automated high-throughput screening (HTS) platforms, high-content imaging of human endothelial cell reporter lines, and engineered microsystems; (ii) in vivo measures with endothelial reporter zebrafish lines, chick chorioallantoic membrane vascularization, and genetic mouse models; and (iii) in silico computational models for quantitative simulation and biological integration. Each has advantages and limitations for dissecting the biological complexity of blood vessel morphogenesis, which involves coordinated control of endothelial cell migration, proliferation, polarity, differentiation, and cell-cell communication [Herbert and Stanier, 2011; Irwin et al. 2014]. In vitro models to study activation of endothelial function and screen for angiogenesis inhibitors are optimized to detect effects such as EC- tip cell selection, sprout formation, EC-stalk cell proliferation, and ultimately vascular stabilization by support cells [Belair et al. 2016a].
Angiogenic sprouting: Pro-angiogenic signals such as VEGF promote endothelial motility, filopodia extension and proliferation, and, together with Notch signaling, controls whether specific endothelial cells become lead tip cells (EC-tip) or trailing stalk cells (EC-stalk) [Eilken and Adams, 2010]. During sprouting, a highly motile EC-tip cell migrates from the blood vessel and is trailed by proliferating EC-stalk cells that form the body of the nascent sprout. Chemotactic, haptotactic, and extracellular matrix (ECM) guide and support this migration; however, regulation converges ultimately on cytoskeletal remodeling in EC-tip cells that can be visualized with molecular probes and immunochemical reagents specific for actin (microfilaments) and tubulin (microtubules) [Lamalice et al. 2007]. Functional assays used to evaluate angiogenic sprouting must, however, incorporate natural (ECM) or synthetic (hydrogel) matrices to support growth factor-dependent endothelial cell proliferation, migration and VEGF-dependent invasive behaviors. Several traditional and newer methods have been used to meet that requirement.
Aortic explants: Aortic explants cultured from developing chick embryos or mouse/rat fetuses have been used as a source for evaluating drug/chemical effects on microvessel outgrowth [Baker et al. 2011; Beedie et al. 2015; Ellis-Hutchings et al. 2017; Kapoor et al. 2020; Katakia et al. 2020]. Microvascular streams from these explants are amenable to morphometric analysis of many sprouting behaviors, including cell migration, proliferation tube formation, branching, perivascular recruitment and remodeling. Sandwiching the explants in a 3D collagen matrix supplemented with optimal conditions for endothelial culture improves the spatial dimensionality of microvessel imaging [Kapoor et al. 2020]. An advantage of this platform is in its simplicity and capacity to monitor sprouting behaviors in explants sampled from different species, anatomical spaces, or stages of development [Katakia et al. 2020]. A disadvantage is that explants require animal resources in the first place.
Human cell-based in vitro tubulogenesis assay: Angiogenic sprouts convert into endothelial tubules and form connections with other vessels, which requires the local suppression of motility and the formation of new cell-cell junctions. In vitro assays for this assembly, commonly referred to as tubulogenesis, use human umbilical vein endothelial cells (HUVEC) co-cultured with fibroblasts [Bishop et al. 1999]. Routine cell culture methods support the organization of isolated HUVEC cells into endothelial networks that resemble a microvascular bed upon stimulation with VEGF. The standardized assay detects pro-angiogenic and anti-angiogenic activities that are tracked with with immunochemical biomarkers (eg, PECAM-1) and quantified by image analysis [Bishop et al. 1999]. Refinements improved the standardized assay to increase sensitivity (limits of detection and linearity of response), reliability (reproducibility and repeatability), and predictivity for human-relevant high-throughput testing [Sarkanen et al. 2010 and 2012; Huttala et al. 2015]. The improved platform was validated in a GLP laboratory following the OECD Guidance Document 34 for the Validation and International Acceptance of New or Updated Test Methods for Hazard Assessment [Toimela et al. 2017]. A vascular sprouting assay that utilizes mouse embryonic stem cells differentiated into vascularized embryoid bodies has been described, where the microsystem cultured onto 3D-collagen gels recapitulates key features of in vivo sprouting including endothelial EC-tip cell selection, migration and proliferation, polarized guidance, tubulogenesis, and mural cell recruitment [Galaris et al. 2021].
Engineered microtissues: To better recapitulate angiogenesis in vivo, in vitro assays for drug and chemical screening must adopt physiological relevant culture conditions with robustness and scalability. Human endothelial lines have been derived from induced pluripotent stem cells (iPSC-EC) and cultured in engineered platforms that mimic the 3D microenvironment [Belair et al. 2015]. They formed VEGF-dependent 3D perfusable vascular networks when co-cultured with fibroblasts and aligned with flow in microfluidic devices [Belair et al. 2015]. Encapsulating endothelial cells at controlled densities in hydrogel microspheres surrounded by a synthetic ECM [Belair et al. 2016a] or VEGF-binding peptides [Belair et al. 2016b] can be used to evaluate the activation by ECM and ECM-sequestered VEGF and other angiogenic factors. Synthetic hydrogels proved advantageous over Matrigel for consistency in screening for drug/chemical effects [Nguyen et al. 2017]. Applying an array of individually addressable microfluidic circuits to differentiating EC-tip cells in a 3D collagen enables continuous exposure to VEGF-165 and other test agents for optimizing conditions for directional sprouting, microvascular anastomosis, and vessel maturation [van Duinen et al. 2019]. The 3D micro-perfusion angiogenesis assay showed similar performance between primary endothelial cells and iPSC-ECs with regards to sprouting behaviors (eg, EC-tip cell formation, directional sprouting, and lumenization) as well as VEGF gradient-driven angiogenic sprouting [van Duinen et al. 2020]. The role of VEGF-priming has been precisely defined for serum-free 3D microvessel formation using a cocktail of growth factors needed in combination [Bowers et al. 2020]. VEGF failed to support this process under serum-free conditions but an 8-hour pretreatment with VEGF-165 led to marked increases in the endothelial cell response to angiogenic factors.
Computational models: These aspects of angiogenic sprouting have been modelled in silico mathematically or computationally, probing deeply into the molecular control of tip/stalk switching dynamics linked to the VEGF-Notch-DLL4 signaling [Venkataraman et al. 2016], uncovering the critical determinants of EC-tip and EC-stalk differentiation that influence the morphology of sprout progression [Palm et al. 2016], establishing canonical growth trajectories in normal and chemical-disrupted zebrafish embryos [Shirinifard et al. 2013], and simulating cell-cell interactions in a self-organizing computer model of tubulogenesis for predictive toxicology [Kleinstreuer et al. 2013].

Taxonomic applicability:
ToxCast high-throughput screening (HTS) data for 25 assays mapping to targets in embryonic vascular disruption signature [Knudsen and Kleinstreuer, 2011] were used to rank-order 1060 chemicals for their potential to disrupt vascular development. The predictivity of this signature is being evaluated in various angiogenesis assays, including angiogenic sprouting in human endothelial cells [Belair et al. 2016] and trangenic zebrafish embryos [Tal et al. 2016].
Belair et al. [2016] designed and characterized a chemically human angiogenesis pPSC-EC sprouting model that responded appropriately to several reference pharmacological angiogenesis inhibitors, including Vatalanib/PTK787, which suggests the functional role of VEGFR2. Several pVDCs from the ToxCast library also inhibited angiogenic sprouting in this assay. Because gene sequence similarity of the ToxCast pVDC signature is comprised of proteins that primarily map to human in vitro and biochemical assays, the U.S. EPA SeqAPASS tool was used to assess the degree of conservation of signature targets between zebrafish and human, as well as other commonly used model organisms in human health and environmental toxicology research [Tal et al. 2017]. This approach revealed that key nodes in the ontogenetic regulation of angiogenesis have evolved across diverse species. Homology appeared first in the receptor tyrosine kinase signaling systems, followed in turn by the urokinase plasminogen activating (uPA) receptor (uPAR) system and chemokine/G-protein coupled receptor system.

References:
Abbott, B. D. and Buckalew, A. R. (2000). Placental defects in arnt-knockout conceptus correlate with localized decreases in vegf-r2, ang-1, and tie-2. Developmental dynamics : an official publication of the American Association of Anatomists 219, 526-538. doi:10.1002/1097-0177(2000)9999:9999<::AID-DVDY1080>3.0.CO;2-N. PMID:11084652
Argraves, W. S., Larue, A. C., Fleming, P. A. et al. (2002). Vegf signaling is required for the assembly but not the maintenance of embryonic blood vessels. Developmental dynamics : an official publication of the American Association of Anatomists 225, 298-304. doi:10.1002/dvdy.10162. PMID:12412012
Belair, D. G., Whisler, J. A., Valdez, J. et al. (2015). Human vascular tissue models formed from human induced pluripotent stem cell derived endothelial cells. Stem cell reviews and reports 11, 511-525. doi:10.1007/s12015-014-9549-5. PMID:25190668
Belair, D. G., Miller, M. J., Wang, S. et al. (2016). Differential regulation of angiogenesis using degradable vegf-binding microspheres. Biomaterials 93, 27-37. doi:10.1016/j.biomaterials.2016.03.021. PMID:27061268
Belair, D. G., Schwartz, M. P., Knudsen, T. et al. (2016). Human ipsc-derived endothelial cell sprouting assay in synthetic hydrogel arrays. Acta biomaterialia 39, 44554-44554. doi:10.1016/j.actbio.2016.05.020. PMID:27181878
Blanco, R. and Gerhardt, H. (2013). Vegf and notch in tip and stalk cell selection. Cold Spring Harbor Perpect Med 3, a006569-a006569. doi:10.1101/cshperspect.a006569. PMID:23085847
Bowers, S. L. K., Kemp, S. S., Aguera, K. N. et al. (2020). Defining an upstream vegf (vascular endothelial growth factor) priming signature for downstream factor-induced endothelial cell-pericyte tube network coassembly. Arteriosclerosis, thrombosis, and vascular biology 40, 2891-2909. doi:10.1161/ATVBAHA.120.314517. PMID:33086871
Drake, C. J., Fleming, P. A. and Argraves, W. S. (2007). The genetics of vasculogenesis. Novartis Foundation symposium 283, 61-71; discussion 71. doi:10.1002/9780470319413.ch6. PMID:18300414
Eilken, H. M. and Adams, R. H. (2010). Dynamics of endothelial cell behavior in sprouting angiogenesis. Current opinion in cell biology 22, 617-625. doi:10.1016/j.ceb.2010.08.010. PMID:20817428
Fong, G. H., Rossant, J., Gertsenstein, M. et al. (1995). Role of the flt-1 receptor tyrosine kinase in regulating the assembly of vascular endothelium. Nature 376, 66-70. doi:10.1038/376066a0. PMID:7596436
Herbert, S. P. and Stainier, D. Y. (2011). Molecular control of endothelial cell behaviour during blood vessel morphogenesis. Nature reviews. Molecular cell biology 12, 551-564. doi:10.1038/nrm3176. PMID:21860391
Jin, D., Zhu, D., Fang, Y. et al. (2017). Vegfa signaling regulates diverse artery/vein formation in vertebrate vasculatures. Journal of genetics and genomics = Yi chuan xue bao 44, 483-492. doi:10.1016/j.jgg.2017.07.005. PMID:29037991
Kleinstreuer, N., Dix, D., Rountree, M. et al. (2013). A computational model predicting disruption of blood vessel development. PLoS computational biology 9, e1002996-e1002996. doi:10.1371/journal.pcbi.1002996. PMID:23592958
Knudsen, T. B. and Kleinstreuer, N. C. (2011). Disruption of embryonic vascular development in predictive toxicology. Birth defects research. Part C, Embryo today : reviews 93, 312-323. doi:10.1002/bdrc.20223. PMID:22271680
Nguyen, E. H., Daly, W. T., Le, N. N. T. et al. (2017). Versatile synthetic alternatives to matrigel for vascular toxicity screening and stem cell expansion. Nature biomedical engineering 1, doi:10.1038/s41551-017-0096. PMID:29104816
Oladipupo, S., Hu, S., Kovalski, J. et al. (2011). Vegf is essential for hypoxia-inducible factor-mediated neovascularization but dispensable for endothelial sprouting. Proceedings of the National Academy of Sciences of the United States of America 108, 13264-13269. doi:10.1073/pnas.1101321108. PMID:21784979
Palm, M. M., Dallinga, M. G., van Dijk, E. et al. (2016). Computational screening of tip and stalk cell behavior proposes a role for apelin signaling in sprout progression. PloS one 11, e0159478-e0159478. doi:10.1371/journal.pone.0159478. PMID:27828952
Roberts, D. M., Kearney, J. B., Johnson, J. H. et al. (2004). The vascular endothelial growth factor (vegf) receptor flt-1 (vegfr-1) modulates flk-1 (vegfr-2) signaling during blood vessel formation. The American journal of pathology 164, 1531-1535. doi:10.1016/S0002-9440(10)63711-X. PMID:15111299
Shirinifard, A., McCollum, C. W., Bolin, M. B. et al. (2013). 3d quantitative analyses of angiogenic sprout growth dynamics. Developmental dynamics : an official publication of the American Association of Anatomists 242, 518-526. doi:10.1002/dvdy.23946. PMID:23417958
Tal, T., Kilty, C., Smith, A. et al. (2017). Screening for angiogenic inhibitors in zebrafish to evaluate a predictive model for developmental vascular toxicity. Reproductive toxicology (Elmsford, N.Y.) 70, 70-81. doi:10.1016/j.reprotox.2016.12.004. PMID:28007540
van Duinen, V., Stam, W., Borgdorff, V. et al. (2019). Standardized and scalable assay to study perfused 3d angiogenic sprouting of ipsc-derived endothelial cells in vitro. Journal of visualized experiments : JoVE doi:10.3791/59678. PMID:31762444
van Duinen, V., Stam, W., Mulder, E. et al. (2020). Robust and scalable angiogenesis assay of perfused 3d human ipsc-derived endothelium for anti-angiogenic drug screening. International journal of molecular sciences 21, doi:10.3390/ijms21134804. PMID:32645937
Venkatraman, L., Regan, E. R. and Bentley, K. (2016). Time to decide? Dynamical analysis predicts partial tip/stalk patterning states arise during angiogenesis. PloS one 11, e0166489-e0166489. doi:10.1371/journal.pone.0166489. PMID:27846305
Williams, C. K., Li, J. L., Murga, M. et al. (2006). Up-regulation of the notch ligand delta-like 4 inhibits vegf-induced endothelial cell function. Blood 107, 931-939. doi:10.1182/blood-2005-03-1000. PMID:16219802